EC 1.8.1.B4: [protein disulfide oxidoreductase]-disulfide oxidoreductase (BRENDA)
Synonyms: SSO2416, SsTR

Protein in Saccharolobus solfataricus: trxB-3 (Q97W27) [Pedone 2006, Limauro 2009]
Natural substrates and products in Saccharolobus solfataricus: [protein disulfide oxidoreductase]-disulfide + NADPH + H+ -> [protein disulfide oxidoreductase]-dithiol + NADP+ (the highest activity is observed with protein disulfide oxidoreductase (SsPDO) as a substrate. Protein disulfide oxidoreductase (SsPDO) and the enzyme SsTR constitute a thioredoxin-like system in Sulfolobus solfataricus) [Pedone 2006]
Substrates and products in Saccharolobus solfataricus: [protein disulfide oxidoreductase]-disulfide + NADPH + H+ -> [protein disulfide oxidoreductase]-dithiol + NADP+ (the highest activity is observed with protein disulfide oxidoreductase (SsPDO) as a substrate in the presence of FAD and NADPH as cofactors. The enzyme is not active with the putative thioredoxins TRxA1 (SSO0368) and TRxA2 (SSO2232)) [Pedone 2006]; [C173S/C178S mutant of protein-disulfide-oxidoreductase]-disulfide + NADPH + H+ -> [C173S/C178S mutant of protein-disulfide-oxidoreductase]-dithiol + NADP+ (the enzyme is able to reduce mutant protein-disulfide-oxidoreductase C41S/C44S and mutant protein-disulfide-oxidoreductase C173S/C178S with an affinity comparable with the wild-type protein-disulfide-oxidoreductase) [Limauro 2009]; [C173S/C178S mutant of protein-disulfide-oxidoreductase]-disulfide + NADPH + H+ -> [C173S/C178S mutant ofprotein-disulfide-oxidoreductase]-dithiol + NADP+ (the enzyme is able to reduce mutant protein-disulfide-oxidoreductase C41S/C44S and mutant protein-disulfide-oxidoreductase C173S/C178S with an affinity comparable with the wild-type protein-disulfide-oxidoreductase) [Limauro 2009]; [C41S/C44S mutant of protein-disulfide-oxidoreductase]-disulfide + NADPH + H+ -> [C41S/C44S mutant of protein disulfide oxidoreductase]-dithiol + NADP+ (the enzyme is able to reduce mutant protein-disulfide-oxidoreductase C41S/C44S and mutant protein-disulfide-oxidoreductase C173S/C178S with an affinity comparable with the wild-type protein-disulfide-oxidoreductase) [Limauro 2009]; [C41S/C44S mutant of protein-disulfide-oxidoreductase]-disulfide + NADPH + H+ -> [C41S/C44S mutant ofprotein disulfide oxidoreductase]-dithiol + NADP+ (the enzyme is able to reduce mutant protein-disulfide-oxidoreductase C41S/C44S and mutant protein-disulfide-oxidoreductase C173S/C178S with an affinity comparable with the wild-type protein-disulfide-oxidoreductase) [Limauro 2009]; [protein disulfide oxidoreductase]-disulfide + NADPH + H+ -> [protein disulfide oxidoreductase]-dithiol + NADP+ (the enzyme is able to reduce mutant protein-disulfide-oxidoreductase C41S/C44S and mutant protein-disulfide-oxidoreductase C173S/C178S with an affinity comparable with the wild-type protein-disulfide-oxidoreductase) [Limauro 2009]
Cofactors in Saccharolobus solfataricus: FAD (the highest activity is observed with protein disulfide oxidoreductase (SsPDO) as a substrate in the presence of FAD and NADPH as cofactors) [Pedone 2006]
KM in Saccharolobus solfataricus: 0.0003 mM for [protein disulfide oxidoreductase]-disulfide (pH 7.0, 60°C) [Pedone 2006]; 0.00012 mM for [C173S/C178S mutant of protein-disulfide-oxidoreductase]-disulfide (pH 7.0, 60°C) [Limauro 2009]; 0.00017 mM for [C41S/C44S mutant of protein-disulfide-oxidoreductase]-disulfide (pH 7.0, 60°C) [Limauro 2009]; 0.0002 mM for [protein disulfide oxidoreductase]-disulfide (pH 7.0, 60°C) [Limauro 2009]
pH optimum in Saccharolobus solfataricus: 7 (assay at) [Pedone 2006, Limauro 2009]
Temperature optimum in Saccharolobus solfataricus: 60 °C (assay at) [Pedone 2006, Limauro 2009]
Cloning in Saccharolobus solfataricus: expression in Escherichia coli [Pedone 2006]; wild-type enzyme and mutant enzymes C155S/C158S, C41S/C44S and C173S/C178S are expressed in Escherichi coli [Limauro 2009]
Names used in Saccharolobus solfataricus: SSO2416 (locus name) [Pedone 2006, Limauro 2009]; SsTR [Pedone 2006, Limauro 2009]

Protein in Saccharolobus solfataricus P2: trxB-3 (Q97W27) [Pedone 2006, Limauro 2009]
Natural substrates and products in Saccharolobus solfataricus P2: [protein disulfide oxidoreductase]-disulfide + NADPH + H+ -> [protein disulfide oxidoreductase]-dithiol + NADP+ (the highest activity is observed with protein disulfide oxidoreductase (SsPDO) as a substrate. Protein disulfide oxidoreductase (SsPDO) and the enzyme SsTR constitute a thioredoxin-like system in Sulfolobus solfataricus) [Pedone 2006]
Substrates and products in Saccharolobus solfataricus P2: [protein disulfide oxidoreductase]-disulfide + NADPH + H+ -> [protein disulfide oxidoreductase]-dithiol + NADP+ (the highest activity is observed with protein disulfide oxidoreductase (SsPDO) as a substrate in the presence of FAD and NADPH as cofactors. The enzyme is not active with the putative thioredoxins TRxA1 (SSO0368) and TRxA2 (SSO2232)) [Pedone 2006]; [C173S/C178S mutant of protein-disulfide-oxidoreductase]-disulfide + NADPH + H+ -> [C173S/C178S mutant of protein-disulfide-oxidoreductase]-dithiol + NADP+ (the enzyme is able to reduce mutant protein-disulfide-oxidoreductase C41S/C44S and mutant protein-disulfide-oxidoreductase C173S/C178S with an affinity comparable with the wild-type protein-disulfide-oxidoreductase) [Limauro 2009]; [C173S/C178S mutant of protein-disulfide-oxidoreductase]-disulfide + NADPH + H+ -> [C173S/C178S mutant ofprotein-disulfide-oxidoreductase]-dithiol + NADP+ (the enzyme is able to reduce mutant protein-disulfide-oxidoreductase C41S/C44S and mutant protein-disulfide-oxidoreductase C173S/C178S with an affinity comparable with the wild-type protein-disulfide-oxidoreductase) [Limauro 2009]; [C41S/C44S mutant of protein-disulfide-oxidoreductase]-disulfide + NADPH + H+ -> [C41S/C44S mutant of protein disulfide oxidoreductase]-dithiol + NADP+ (the enzyme is able to reduce mutant protein-disulfide-oxidoreductase C41S/C44S and mutant protein-disulfide-oxidoreductase C173S/C178S with an affinity comparable with the wild-type protein-disulfide-oxidoreductase) [Limauro 2009]; [C41S/C44S mutant of protein-disulfide-oxidoreductase]-disulfide + NADPH + H+ -> [C41S/C44S mutant ofprotein disulfide oxidoreductase]-dithiol + NADP+ (the enzyme is able to reduce mutant protein-disulfide-oxidoreductase C41S/C44S and mutant protein-disulfide-oxidoreductase C173S/C178S with an affinity comparable with the wild-type protein-disulfide-oxidoreductase) [Limauro 2009]; [protein disulfide oxidoreductase]-disulfide + NADPH + H+ -> [protein disulfide oxidoreductase]-dithiol + NADP+ (the enzyme is able to reduce mutant protein-disulfide-oxidoreductase C41S/C44S and mutant protein-disulfide-oxidoreductase C173S/C178S with an affinity comparable with the wild-type protein-disulfide-oxidoreductase) [Limauro 2009]

References:
[Pedone 2006] Pedone, E.; Limauro, D.; D'Alterio, R.; Rossi, M.; Bartolucci, S. Characterization of a multifunctional protein disulfide oxidoreductase from Sulfolobus solfataricus (2006), FEBS J., 273, 5407-5420.
[Limauro 2009] Limauro, D.; Saviano, M.; Galdi, I.; Rossi, M.; Bartolucci, S.; Pedone, E. Sulfolobus solfataricus protein disulphide oxidoreductase: insight into the roles of its redox sites (2009), Protein Eng. Des. Sel., 22, 19-26.